MNXR163357: Long-Chain-Fatty-Acid---Coa Ligase

Reaction: octadecanoyl-CoA + diphosphate + AMP = ATP + (6Z,9Z,12Z,15Z)-octadecatetraenoate + CoA
Not balanced or not checked.
Compounds:
- octadecanoyl-CoA (MNXM1104352; chebi:57394), C39H66N7O17P3S, charge -4, SMILES CCCCCCCCCCCCCCCCCC(=O)SCCNC(=O)CCNC(=O)[C@H](O)C(C)(C)COP(=O)([O-])OP(=O)([O-])OC[C@H]1O[C@@H](N2C=NC3=C2N=CN=C3N)[C@H](O)[C@@H]1OP(=O)([O-])[O-]
- diphosphate (MNXM11; chebi:33019), HO7P2, charge -3, SMILES [H]OP(=O)([O-])OP(=O)([O-])[O-]
- AMP (MNXM728294; chebi:456215), C10H12N5O7P, charge -2, SMILES NC1=NC=NC2=C1N=CN2[C@@H]1O[C@H](COP(=O)([O-])[O-])[C@@H](O)[C@H]1O
- ATP (MNXM3; chebi:30616), C10H12N5O13P3, charge -4, SMILES NC1=NC=NC2=C1N=CN2[C@@H]1O[C@H](COP(=O)([O-])OP(=O)([O-])OP(=O)([O-])[O-])[C@@H](O)[C@H]1O
- (6Z,9Z,12Z,15Z)-octadecatetraenoate (MNXM5608; chebi:77222), C18H27O2, charge -1, SMILES CC/C=C\C/C=C\C/C=C\C/C=C\CCCCC(=O)[O-]
- CoA (MNXM727276; chebi:57287), C21H32N7O16P3S, charge -4, SMILES CC(C)(COP(=O)([O-])OP(=O)([O-])OC[C@H]1O[C@@H](N2C=NC3=C2N=CN=C3N)[C@H](O)[C@@H]1OP(=O)([O-])[O-])[C@@H](O)C(=O)NCCC(=O)NCCS

The same reaction in each source database:
- BiGG r1253 (Long-Chain-Fatty-Acid---Coa Ligase): AMP C10H12N5O7P + Diphosphate + Stearoyl-CoA (n-C18:0CoA) = Coenzyme A + 8 H+ + ATP C10H12N5O13P3 + Stearidonic acid C18:4, n-3
- BiGG r1254 (Long-Chain-Fatty-Acid---Coa Ligase): AMP C10H12N5O7P + Diphosphate + Stearoyl-CoA (n-C18:0CoA) = ATP C10H12N5O13P3 + Coenzyme A + 8 H+ + Stearidonic acid C18:4, n-3
- VMH r1253: ATP + 8 h + Coenzyme A + stearidonic acid C18:4, n-3 => AMP + Diphosphate + Stearoyl-CoA (n-C18:0CoA)
- VMH r1254: 8 h + ATP + Coenzyme A + stearidonic acid C18:4, n-3 => AMP + Diphosphate + Stearoyl-CoA (n-C18:0CoA)
